Organism: Latilactobacillus sakei subsp. sakei (strain 23K) (Lactobacillus sakei subsp. sakei)

Sub-pathway: D-xylulose 5-phosphate from L-arabinose (bacterial route)
Step 1 of 3: L-arabinose isomerase, gene araA (LCA_1856), UniProt Q38UH2, EC 5.3.1.4
  beta-L-arabinopyranose = L-ribulose [RHEA:14821]
  Cofactors: Mn(2+)
  Evidence for the pathway: by sequence model

Pathway: L-arabinose degradation via L-ribulose (carbohydrate degradation) in Latilactobacillus sakei subsp. sakei (strain 23K) (Lactobacillus sakei subsp. sakei).
